# Ribosomal RNA small subunit methyltransferase H (rsmH, UniProt P60390)

Organism: Escherichia coli K-12
EC: 2.1.1.199

## Function
Cell wall/membrane/envelope biogenesis. Specifically methylates the N4 position of cytidine in position 1402 (C1402) of 16S rRNA. In vitro, active on the assembled 30S subunit, but not naked 16S rRNA or 70S ribosomes.

## Reactions it takes part in
Ribosomal RNA small subunit methyltransferase H => Ribosomal RNA small subunit methyltransferase H